Phosphatase: PPP2CB (protein phosphatase 2 catalytic subunit beta)
Species: Homo sapiens
Database: DEPOD

Protein substrates and sites (97):
- AKT1 (AKT serine/threonine kinase 1): Thr-308, Ser-473 GATMKtFCGTP, HFPQFsYSASG (in vitro and in vivo); PMID 11087733, 11812651, 15367694
- AKT3 (AKT serine/threonine kinase 3): Thr-305, Ser-472 AATMKtFCGTP, HFPQFsYSASG (in vitro and in vivo); PMID 18160256
- APC (APC regulator of Wnt signaling pathway): (in vitro); PMID 10698523
- ATM (ATM serine/threonine kinase): Ser-1981 AFEEGsQSTTI (in vivo); PMID 15510216
- AXIN1 (axin 1): (in vitro); PMID 10421629
- BAD (BCL2 associated agonist of cell death): Ser-112, Thr-117 RSRHSsYPAGT, SYPAGtEEDEG (in vitro); PMID 12944463, 22820750
- BAX (BCL2 associated X, apoptosis regulator): (in vitro and in vivo); PMID 16679323
- BCAR1 (BCAR1 scaffold protein, Cas family member): (in vitro); PMID 11593413
- BCL2 (BCL2 apoptosis regulator): Ser-87 AGPALsPVPPV (in vitro and in vivo); PMID 15225643, 9852076
- BMPR2 (bone morphogenetic protein receptor type 2): (in vitro); PMID 19339557
- CAD (carbamoyl-phosphate synthetase 2, aspartate transcarbamylase, and dihydroorotase): Ser-1406, Ser-1859 GGRRLsSFVTK, RIHRAsDPGLP (in vitro); PMID 4092695
- CAMK1 (calcium/calmodulin dependent protein kinase I): (in vitro); PMID 1320022
- CAMK2A (calcium/calmodulin dependent protein kinase II alpha): Thr-286 MHRQEtVDCLK (in vitro); PMID 9109540, 7798931
- CAMK2B (calcium/calmodulin dependent protein kinase II beta): (in vitro); PMID 7798931
- CAMK2G (calcium/calmodulin dependent protein kinase II gamma): Thr-287 MHRQEtVECLR (in vitro); PMID 18338982
- CAMK4 (calcium/calmodulin dependent protein kinase IV): (in vitro); PMID 8530476
- CARD11 (caspase recruitment domain family member 11): Ser-644 MFRKFsLERPF (in vitro and in vivo); PMID 21157432
- CASP3 (caspase 3): Ser-150 GDRCRsLTGKP (in vitro); PMID 15569672
- CDK1 (cyclin dependent kinase 1): (in vitro); PMID 1846321
- CDK2 (cyclin dependent kinase 2): Thr-160 PVRTYtHEVVT (in vitro); PMID 7569954
- CDK5R1 (cyclin dependent kinase 5 regulatory subunit 1): (in vitro); PMID 21482799
- CDK9 (cyclin dependent kinase 9): (in vitro); PMID 16048649
- CDKN1B (cyclin dependent kinase inhibitor 1B): Thr-187 GSVEQtPKKPG (in vitro and in vivo); PMID 20448040
- CHEK1 (checkpoint kinase 1): Ser-317, Ser-345 VKYSSsQPEPR, QGISFsQPTCP (in vitro and in vivo); PMID 17015476
- CHEK2 (checkpoint kinase 2): Thr-68 LETVStQELYS (in vitro and in vivo); PMID 15380617, 16596250
- CHUK (component of inhibitor of nuclear factor kappa B kinase complex): (in vitro); PMID 9252186
- CREB1 (cAMP responsive element binding protein 1): (in vitro); PMID 8386317, 8065321
- CRYAA (crystallin alpha A): (in vitro); PMID 11295434
- CSNK1E (casein kinase 1 epsilon): (in vitro); PMID 9430669
- EEF2 (eukaryotic translation elongation factor 2): Thr-57, Thr-59 GETRFtDTRKD, TRFTDtRKDEQ (in vitro); PMID 8386634, 2555220, 2176079
- EIF4E (eukaryotic translation initiation factor 4E): Ser-209 ATKSGsTTKNR (in vitro); PMID 20927323
- ELF1 (E74 like ETS transcription factor 1): Thr-231 KYIKWtQREKG (in vivo); PMID 18714041
- GAD1 (glutamate decarboxylase 1): Thr-91 ARFRRtETDFS (in vitro); PMID 15147202
- GAD2 (glutamate decarboxylase 2): (in vitro); PMID 15147202
- GOLGA2 (golgin A2): Ser-37 YQQKNsPGVPA (in vitro); PMID 10769027
- H2AX (H2A.X variant histone): Ser-140 KATQAsQEY-- (in vitro and in vivo); PMID 16310392
- H3C1 (H3 clustered histone 1): Ser-11 (Ser-10 in ref.) QTARKsTGGKA (in vitro); PMID 15880462
- HDAC7 (histone deacetylase 7): Ser-155, Ser-181, Ser-321, Ser-449 in isoform 3 LRKTVsEPNLK, LLRKEsAPPSL, LSRTRsEPLPP, LSRAQsSPAAP (in vitro and in vivo); PMID 18339811
- HSPB1 (heat shock protein family B (small) member 1): (in vitro and in vivo); PMID 7510704
- IKBKB (inhibitor of nuclear factor kappa B kinase subunit beta): Ser-181 GSLCTsFVGTL (in vitro and in vivo); PMID 17188031, 19607706, 29139553
- IL6ST (interleukin 6 cytokine family signal transducer): Ser-782 FSRSEsTQPLL (in vitro); PMID 15786731
- ITGB1 (integrin subunit beta 1): Thr-788, Thr-789 YKSAVtTVVNP, KSAVTtVVNPK (in vitro); PMID 14660602, 10896784
- KRT8 (keratin 8): Ser-432 YGGLTsPGLSY (in vivo); PMID 16554440
- MAP2K1 (mitogen-activated protein kinase kinase 1): (in vitro); PMID 1716348
- MAP2K4 (mitogen-activated protein kinase kinase 4): (in vitro); PMID 10322434
- MAP3K7 (mitogen-activated protein kinase kinase kinase 7): Thr-187 IQTHMtNNKGS (in vitro); PMID 17079228
- MAPK1 (mitogen-activated protein kinase 1): Thr-183 HTGFLtEYVAT (in vitro and in vivo); PMID 7780739, 16456541, 2154696, 12840032
- MAPK14 (mitogen-activated protein kinase 14): Thr-180 TDDEMtGYVAT (in vitro); PMID 12548554, 12297294
- MAPK8 (mitogen-activated protein kinase 8): (in vitro); PMID 10322434
- MAPKAPK2 (MAPK activated protein kinase 2): (in vitro); PMID 1327754
- MAPT (microtubule associated protein tau): Ser-198, Ser-199, Ser-202, Thr-205, Thr-212, Ser-214, Ser-235, Ser-262, Ser-396, Ser-404, Ser-409 in Isoform Tau-F (Tau-4) DRSGYsSPGSP, RSGYSsPGSPG, YSSPGsPGTPG, PGSPGtPGSRS, GSRSRtPSLPT, RSRTPsLPTPP, RTPPKsPSSAK, KSKIGsTENLK, EIVYKsPVVSG, VSGDTsPRHLS, SPRHLsNVSST (in vitro); PMID 16262633, 12435421, 1330687, 8982166, 10464280
- MBP (myelin basic protein): (in vitro); PMID 9644267, 10866685, 16895907
- MDM2 (MDM2 proto-oncogene): Thr-216 SESTEtPSHQD (in vitro and in vivo); PMID 11983168
- MYC (MYC proto-oncogene, bHLH transcription factor): Ser-62, Thr-58 PTPPLsPSRRS, FELLPtPPLSP (in vitro and in vivo); PMID 15048125, 29535359
- NEFH (neurofilament heavy chain): (in vitro); PMID 20031277
- NFKBIA (NFKB inhibitor alpha): (in vitro and in vivo); PMID 29139553
- NHERF1 (NHERF family PDZ scaffold protein 1): Ser-339, Ser-340 AHQKRsSKRAP HQKRSsKRAPQ (in vitro and in vivo); PMID 22301917, 22523600
- PACS1 (phosphofurin acidic cluster sorting protein 1): Ser-278 DIDNYsEEEEE (in vitro); PMID 14633983
- PAK1 (p21 (RAC1) activated kinase 1): Ser-57, Ser-198 in ref. DRFYRsILAGD, PEHTKsVYTRS (in vitro and in vivo); PMID 18586681, 10322434
- PLK1 (polo like kinase 1): (in vitro); PMID 9344838
- PNCK (pregnancy up-regulated nonubiquitous CaM kinase): (in vitro); PMID 1320022
- PPP1R1A (protein phosphatase 1 regulatory inhibitor subunit 1A): Ser-67 STLSMsPRQRK (in vitro and in vivo); PMID 11278334
- PPP1R1B (protein phosphatase 1 regulatory inhibitor subunit 1B): Thr-75 NPCAYtPPSLK (in vitro); PMID 12065642, 10217279
- PPP2R5A (protein phosphatase 2 regulatory subunit B'alpha): (in vitro); PMID 10866685
- PRKAA1 (protein kinase AMP-activated catalytic subunit alpha 1): (in vitro); PMID 8652652
- PRKACA (protein kinase cAMP-activated catalytic subunit alpha): Thr-198 KGRTWtLCGTP (in vitro); PMID 8550570
- PRKCA (protein kinase C alpha): (in vitro); PMID 9675027
- PRKCB (protein kinase C beta): Thr-500, Ser-660 in Isoform Beta-II GVTTKtFCGTP, EFEGFsFVNSE (in vitro and in vivo); PMID 8749392, 15880462
- PRKCD (protein kinase C delta): Thr-507, Ser-645, Ser-664 ESRAStFCGTP, EKARLsYSDKN, AFAGFsFVNPK (in vitro and in vivo); PMID 11959144
- PRKCI (protein kinase C iota): (in vitro); PMID 15367694
- PRKD1 (protein kinase D1): (in vitro); PMID 9507012
- PRKG1 (protein kinase cGMP-dependent 1): (in vitro); PMID 10322434
- PXN (paxillin): (in vitro); PMID 10675325
- RACGAP1 (Rac GTPase activating protein 1): Ser-387, Thr-588 GLYRIsGCDRT, HQLLKtPSSSS (in vitro); PMID 18201571
- RAF1 (Raf-1 proto-oncogene, serine/threonine kinase): (in vitro); PMID 7604263
- RB1 (RB transcriptional corepressor 1): (in vitro and in vivo); PMID 17991896, 23775120
- RBL1 (RB transcriptional corepressor like 1): (in vitro and in vivo); PMID 15467457, 20663872, 18927618, 23775125
- RBL2 (RB transcriptional corepressor like 2): (in vitro and in vivo); PMID 15467457, 20663870
- RELA (RELA proto-oncogene, NF-kB subunit): (in vitro and in vivo); PMID 29139553
- RHO (rhodopsin): Ser-334, Ser-338, Ser-343 GDDEAsTTVSK, ASTTVsKTETS, SKTETsQVAPA (in vitro); PMID 8617805, 29078372
- RPA2 (replication protein A2): Thr-21, Ser-33 GAGGYtQSPGG; GSPAPsQAEKK (in vitro and in vivo); PMID 19704001
- RPS6KA1 (ribosomal protein S6 kinase A1): (in vitro); PMID 7623830
- RPS6KA3 (ribosomal protein S6 kinase A3): (in vitro); PMID 7623830
- RPS6KB1 (ribosomal protein S6 kinase B1): (in vitro); PMID 2826472, 11124802, 10200280
- RYR2 (ryanodine receptor 2): Ser-2814 QTSQVsVDAAH (in vitro); PMID 18755143
- SMAD1 (SMAD family member 1): (in vitro and in vivo); PMID 19339557
- SMAD3 (SMAD family member 3): (in vitro and in vivo); PMID 19951945
- SMO (smoothened, frizzled class receptor): (in vitro); PMID 21730325
- SNCA (synuclein alpha): Ser-129 AYEMPsEEGYQ (in vitro and in vivo); PMID 21562258
- SPHK1 (sphingosine kinase 1): Ser-225 SKTPAsPVVVQ (in vitro); PMID 18852266
- SRC (SRC proto-oncogene, non-receptor tyrosine kinase): (in vitro); PMID 10322434
- STK3 (serine/threonine kinase 3): Thr-180 MAKRNtVIGTP (in vitro); PMID 21199877
- STK4 (serine/threonine kinase 4): Thr-183 MAKRNtVIGTP (in vitro); PMID 21199877
- TP53 (tumor protein p53): Ser-37, Ser-46, Thr-55 LSPLPsQAMDD, DDLMLsPDDIE, IEQWFtEDPGP (in vitro and in vivo); PMID 1848668, 17245430, 14712210
- TRAF2 (TNF receptor associated factor 2): Thr-117 CTWKGtLKEYE (in vivo); PMID 17188031
- VASP (vasodilator stimulated phosphoprotein): (in vitro); PMID 7656973
- VIM (vimentin): (in vitro and in vivo); PMID 10359611
